Nongenotropic Androgen signaling (part 3 of 3)
Source: NCI Pathway Interaction Database, through Pathway Commons. Organism: Homo sapiens.
The pairs below are inferred automatically from reactions and complexes. Any citations are for those, not for the pair itself.

Network:
PLCG1 changes the state of ARFGAP1 [PMID 1319997, 1708307, 2558572, 3144974, 8125934, 8316840 and 23 more]; CALM1, CALM2, CALM3 [PMID 1319997, 1708307, 2558572, 3144974, 8125934, 8316840 and 25 more]; CHN2 [PMID 1319997, 1708307, 2558572, 3144974, 8125934, 8316840 and 23 more]; HRAS [PMID 1319997, 1379346, 1708307, 2558572, 3144974, 7637786 and 53 more]; KRAS [PMID 1319997, 1708307, 2558572, 3144974, 8125934, 8316840 and 25 more]; NFATC2 [PMID 1319997, 1708307, 2558572, 3144974, 8125934, 8316840 and 23 more]; NRAS [PMID 1319997, 1379346, 1708307, 2558572, 3144974, 8125934 and 33 more]; PRKCA [PMID 1319997, 1333955, 1644792, 1708307, 2550068, 2558572 and 62 more]; PRKCB [PMID 1319997, 1333955, 1644792, 1708307, 2550068, 2558572 and 54 more]; PRKCD [PMID 1319997, 1333955, 1644792, 1708307, 2550068, 2558572 and 63 more]; PRKCE [PMID 1319997, 1333955, 1644792, 1708307, 2550068, 2558572 and 54 more]; PRKCG [PMID 1319997, 1333955, 1644792, 1708307, 2550068, 2558572 and 45 more]; PRKCH [PMID 1319997, 1333955, 1644792, 1708307, 2550068, 2558572 and 42 more]; PRKCQ [PMID 1319997, 1333955, 1644792, 1708307, 2550068, 2558572 and 56 more]; PRRT2 [PMID 1319997, 1708307, 2558572, 3144974, 8125934, 8316840 and 24 more]; RASGRP1 [PMID 1319997, 1333955, 1644792, 1708307, 2550068, 2558572 and 57 more]; RASGRP2 [PMID 1319997, 1333955, 1644792, 1708307, 2550068, 2558572 and 51 more]; RRAS [PMID 1319997, 1708307, 2558572, 3144974, 8125934, 8316840 and 31 more]; TRPC3 [PMID 1319997, 1333955, 1644792, 1708307, 2550068, 2558572 and 52 more].
PLCG2 changes the state of ARFGAP1 [PMID 1319997, 1708307, 2558572, 3144974, 8125934, 8316840 and 21 more]; CALM1, CALM2, CALM3 [PMID 1319997, 1708307, 2558572, 3144974, 8125934, 8316840 and 23 more]; CHN2 [PMID 1319997, 1708307, 2558572, 3144974, 8125934, 8316840 and 21 more]; HRAS [PMID 1319997, 1379346, 1708307, 2558572, 3144974, 7637786 and 51 more]; KRAS [PMID 1319997, 1708307, 2558572, 3144974, 8125934, 8316840 and 23 more]; NFATC2 [PMID 1319997, 1708307, 2558572, 3144974, 8125934, 8316840 and 21 more]; NRAS [PMID 1319997, 1379346, 1708307, 2558572, 3144974, 8125934 and 31 more]; PRKCA [PMID 1319997, 1333955, 1334462, 1374290, 1376928, 1599430 and 71 more]; PRKCB [PMID 1319997, 1333955, 1334462, 1374290, 1376928, 1599430 and 63 more]; PRKCD [PMID 1319997, 1333955, 1334462, 1374290, 1376928, 1599430 and 72 more]; PRKCE [PMID 1319997, 1333955, 1334462, 1374290, 1376928, 1599430 and 63 more]; PRKCG [PMID 1319997, 1333955, 1374290, 1376928, 1599430, 1644792 and 51 more]; PRKCH [PMID 1319997, 1333955, 1374290, 1376928, 1599430, 1644792 and 48 more]; PRKCQ [PMID 1319997, 1333955, 1334462, 1374290, 1376928, 1599430 and 65 more]; PRRT2 [PMID 1319997, 1708307, 2558572, 3144974, 8125934, 8316840 and 22 more]; RASGRP1 [PMID 1319997, 1333955, 1334462, 1374290, 1376928, 1599430 and 66 more]; RASGRP2 [PMID 1319997, 1333955, 1334462, 1374290, 1376928, 1599430 and 60 more]; RRAS [PMID 1319997, 1708307, 2558572, 3144974, 8125934, 8316840 and 29 more]; TRPC3 [PMID 1319997, 1333955, 1334462, 1374290, 1376928, 1599430 and 61 more].
PRKCA changes the state of MAPK1, MAPK3 [PMID 1330321, 7898932, 7992057, 8223433, 8226933, 8248196 and 70 more]; RAF1 [PMID 1386920, 7935389, 8321321, 8349614, 8637718, 10341237 and 29 more].
PRKCB changes the state of RAF1 [PMID 1386920, 8321321, 10341237, 10707049, 11032808, 11237210 and 4 more].
PRKCQ changes the state of CALM1, CALM2, CALM3 [PMID 1883394, 8125934, 9846481, 10677043, 11287959, 11972023 and 13 more]; CAMK2A [PMID 1883394, 8125934, 9846481, 10677043, 10777564, 11287959 and 16 more]; CSNK1A1, NFATC3 [PMID 1883394, 8125934, 9630228, 9846481, 10677043, 11287959 and 11 more]; FKBP1A [PMID 1715244, 1883394, 8125934, 9846481, 10677043, 11287959 and 11 more]; MAPK1, MAPK3 [PMID 1330321, 1381507, 1883394, 7898932, 7992057, 8125934 and 88 more]; NFATC2 [PMID 1883394, 8125934, 9846481, 10677043, 10788511, 11030334 and 14 more]; NOS3 [PMID 1883394, 8125934, 9846481, 10677043, 11287959, 11972023 and 11 more]; PPP3CB [PMID 1883394, 8125934, 9846481, 10677043, 11287959, 11972023 and 11 more]; PRKCA [PMID 1883394, 8125934, 8486706, 8903320, 9296496, 9398617 and 21 more]; PRKCB [PMID 1883394, 8125934, 8903320, 9296496, 9846481, 10327068 and 16 more]; PRKCD [PMID 1883394, 8125934, 9846481, 10677043, 11171046, 11287959 and 12 more]; PRKCG [PMID 1883394, 8125934, 9296496, 9846481, 10677043, 11287959 and 12 more]; PRRT2 [PMID 1883394, 8125934, 9846481, 10677043, 11287959, 11532940 and 11 more]; PTK2B [PMID 1883394, 8125934, 9846481, 10677043, 11287959, 11972023 and 13 more]; PTK2 [PMID 1883394, 8125934, 9846481, 10583594, 10677043, 11287959 and 11 more]; RASGRP2 [PMID 1883394, 8125934, 9846481, 10677043, 10918068, 11287959 and 12 more]; SPHK1 [PMID 1883394, 8125934, 9846481, 10463951, 10677043, 11287959 and 11 more].
RAF1 changes the state of MAP2K1 [PMID 1330321, 7565670, 7565795, 7706312, 7731720, 7731726 and 200 more]; MAP2K2 [PMID 7565670, 7565795, 7706312, 7731720, 7760801, 7760835 and 78 more]; MAPK1, MAPK3 [PMID 1330321, 3287375, 7898932, 7992057, 8223433, 8226933 and 103 more].
RASGRP1 changes the state of HRAS [PMID 1371879, 1377053, 1379346, 1569084, 1604323, 1721591 and 141 more].
SRC changes the state of ARFGAP1 [PMID 1708307, 8125934, 8316840, 8903320, 9115251, 9388229 and 14 more]; CALM1, CALM2, CALM3 [PMID 1708307, 8125934, 8316840, 8639568, 8903320, 9115251 and 21 more]; CHN2 [PMID 1708307, 8125934, 8316840, 8903320, 9115251, 9398617 and 15 more]; HRAS [PMID 1379346, 1549362, 1604323, 1652056, 1708307, 2116237 and 169 more]; KRAS [PMID 1604323, 1708307, 7542586, 7898932, 8125934, 8223433 and 82 more]; NFATC2 [PMID 1708307, 8125934, 8316840, 8903320, 9115251, 9398617 and 14 more]; NRAS [PMID 1379346, 1604323, 1708307, 7542586, 7898932, 8125934 and 87 more]; PRKCA [PMID 1334462, 1708307, 2196173, 8125934, 8316840, 8319594 and 26 more]; PRKCB [PMID 1334462, 1708307, 2196173, 8125934, 8316840, 8319594 and 20 more]; PRKCD [PMID 1334462, 1708307, 2196173, 7499357, 7935392, 8125934 and 103 more]; PRKCE [PMID 1334462, 1708307, 2196173, 7737351, 8125934, 8316840 and 25 more]; PRKCG [PMID 1708307, 8125934, 8316840, 8319594, 8903320, 9115251 and 16 more]; PRKCH [PMID 1708307, 8125934, 8316840, 8319594, 8903320, 9115251 and 14 more]; PRKCQ [PMID 1334462, 1708307, 2196173, 3919143, 8125934, 8316840 and 27 more]; PRRT2 [PMID 1708307, 8125934, 8316840, 8903320, 9115251, 9398617 and 15 more]; PTK2 [PMID 7529876, 7597091, 8051157, 8824286, 9388267, 9706149 and 352 more]; RASGRP1 [PMID 1334462, 1708307, 2196173, 8125934, 8316840, 8903320 and 21 more]; RASGRP2 [PMID 1334462, 1708307, 2196173, 8125934, 8316840, 8903320 and 21 more]; RRAS [PMID 1708307, 7997267, 8125934, 8316840, 8903320, 9032297 and 29 more]; TRPC3 [PMID 1334462, 1708307, 2196173, 8125934, 8316840, 8903320 and 19 more].
SYK changes the state of ARFGAP1 [PMID 1319997, 1708307, 2558572, 3144974, 8125934, 8316840 and 21 more]; CALM1, CALM2, CALM3 [PMID 1319997, 1708307, 2558572, 3144974, 8125934, 8316840 and 23 more]; CHN2 [PMID 1319997, 1708307, 2558572, 3144974, 8125934, 8316840 and 21 more]; HRAS [PMID 1319997, 1379346, 1708307, 2558572, 3144974, 7637786 and 51 more]; KRAS [PMID 1319997, 1708307, 2558572, 3144974, 8125934, 8316840 and 27 more]; NFATC2 [PMID 1319997, 1708307, 2558572, 3144974, 8125934, 8316840 and 21 more]; NRAS [PMID 1319997, 1379346, 1708307, 2558572, 3144974, 8125934 and 31 more]; PRKCA [PMID 1319997, 1374290, 1376928, 1599430, 1705565, 1708307 and 48 more]; PRKCB [PMID 1319997, 1374290, 1376928, 1599430, 1705565, 1708307 and 39 more]; PRKCD [PMID 1319997, 1374290, 1376928, 1599430, 1705565, 1708307 and 38 more]; PRKCE [PMID 1319997, 1374290, 1376928, 1599430, 1705565, 1708307 and 38 more]; PRKCG [PMID 1319997, 1374290, 1376928, 1599430, 1705565, 1708307 and 35 more]; PRKCH [PMID 1319997, 1374290, 1376928, 1599430, 1705565, 1708307 and 32 more]; PRKCQ [PMID 1319997, 1374290, 1376928, 1599430, 1705565, 1708307 and 38 more]; PRRT2 [PMID 1319997, 1708307, 2558572, 3144974, 8125934, 8316840 and 22 more]; RASGRP1 [PMID 1319997, 1374290, 1376928, 1599430, 1705565, 1708307 and 40 more]; RASGRP2 [PMID 1319997, 1374290, 1376928, 1599430, 1705565, 1708307 and 34 more]; RRAS [PMID 1319997, 1708307, 2558572, 3144974, 8125934, 8316840 and 29 more]; TRPC3 [PMID 1319997, 1374290, 1376928, 1599430, 1705565, 1708307 and 36 more].
TRPC6 changes the state of CALM1 [PMID 1309948, 1883394, 2457808, 2844759, 5961668, 6122609 and 88 more]; CALM2, CALM3 [PMID 1883394, 8125934, 9846481, 10677043, 11287959, 11972023 and 13 more]; CAMK2A [PMID 1883394, 8125934, 9846481, 10677043, 10777564, 11287959 and 16 more]; CSNK1A1 [PMID 1883394, 8125934, 9630228, 9846481, 10677043, 11287959 and 11 more]; FKBP1A [PMID 1715244, 1883394, 8125934, 9846481, 10677043, 11287959 and 11 more]; MAPK1, MAPK3 [PMID 1330321, 1883394, 7898932, 7992057, 8125934, 8223433 and 84 more]; NFATC2 [PMID 1309948, 1883394, 2457808, 2844759, 5961668, 6218823 and 74 more]; NFATC3 [PMID 1309948, 1883394, 2457808, 2844759, 5961668, 6218823 and 71 more]; NOS3 [PMID 1883394, 8125934, 9846481, 10677043, 11287959, 11972023 and 11 more]; PPP3CB [PMID 1309948, 1883394, 2457808, 2844759, 5961668, 6218823 and 75 more]; PRKCA [PMID 1309948, 1883394, 2457808, 2844759, 5961668, 6218823 and 82 more]; PRKCB [PMID 1309948, 1883394, 2457808, 2844759, 5961668, 6218823 and 76 more]; PRKCD [PMID 1309948, 1883394, 2457808, 2844759, 5961668, 6218823 and 68 more]; PRKCG [PMID 1883394, 8125934, 9296496, 9846481, 10677043, 11287959 and 12 more]; PRRT2 [PMID 1883394, 8125934, 9846481, 10677043, 11287959, 11532940 and 11 more]; PTK2B [PMID 1883394, 8125934, 9846481, 10677043, 11287959, 11972023 and 12 more]; PTK2 [PMID 1883394, 8125934, 9846481, 10583594, 10640419, 10677043 and 17 more]; RASGRP2 [PMID 1309948, 1883394, 2457808, 2844759, 5961668, 6218823 and 73 more]; SPHK1 [PMID 1883394, 8125934, 9846481, 10463951, 10677043, 11287959 and 11 more].
TRPV6 changes the state of CALM1 [PMID 1309948, 1883394, 2457808, 2844759, 5961668, 6122609 and 89 more]; CALM2, CALM3 [PMID 1883394, 8125934, 9846481, 10677043, 11287959, 11972023 and 13 more]; CAMK2A [PMID 1883394, 8125934, 9846481, 10677043, 10777564, 11287959 and 16 more]; CSNK1A1 [PMID 1883394, 8125934, 9630228, 9846481, 10677043, 11287959 and 11 more]; FKBP1A [PMID 1715244, 1883394, 8125934, 9846481, 10677043, 11287959 and 11 more]; MAPK1, MAPK3 [PMID 1330321, 1883394, 7898932, 7992057, 8125934, 8223433 and 84 more]; NFATC2 [PMID 1309948, 1883394, 2457808, 2844759, 5961668, 6218823 and 74 more]; NFATC3 [PMID 1309948, 1883394, 2457808, 2844759, 5961668, 6218823 and 71 more]; NOS3 [PMID 1883394, 8125934, 9846481, 10677043, 11287959, 11972023 and 11 more]; PPP3CB [PMID 1309948, 1883394, 2457808, 2844759, 5961668, 6218823 and 75 more]; PRKCA [PMID 1309948, 1883394, 2457808, 2844759, 5961668, 6218823 and 82 more]; PRKCB [PMID 1309948, 1883394, 2457808, 2844759, 5961668, 6218823 and 76 more]; PRKCD [PMID 1309948, 1883394, 2457808, 2844759, 5961668, 6218823 and 69 more]; PRKCG [PMID 1883394, 8125934, 9296496, 9846481, 10677043, 11287959 and 12 more]; PRRT2 [PMID 1883394, 8125934, 9846481, 10677043, 11287959, 11532940 and 11 more]; PTK2B [PMID 1883394, 8125934, 9846481, 10677043, 11287959, 11972023 and 12 more]; PTK2 [PMID 1883394, 8125934, 9846481, 10583594, 10640419, 10677043 and 51 more]; RASGRP2 [PMID 1309948, 1883394, 2457808, 2844759, 5961668, 6218823 and 73 more]; SPHK1 [PMID 1883394, 8125934, 9846481, 10463951, 10677043, 11287959 and 11 more].
VAV1 changes the state of ARFGAP1 [PMID 1708307, 8125934, 8316840, 8903320, 9115251, 9388229 and 14 more]; CALM1, CALM2, CALM3 [PMID 1708307, 8125934, 8316840, 8903320, 9115251, 9398617 and 16 more]; CHN2 [PMID 1708307, 8125934, 8316840, 8903320, 9115251, 9398617 and 14 more]; HRAS [PMID 1371879, 1377053, 1379346, 1549362, 1569084, 1652056 and 202 more]; KRAS [PMID 1371879, 1377053, 1569084, 1708307, 1721591, 1898771 and 117 more]; NFATC2 [PMID 1708307, 8125934, 8316840, 8903320, 9115251, 9398617 and 14 more]; NRAS [PMID 1371879, 1377053, 1379346, 1569084, 1708307, 1721591 and 125 more]; PRKCA [PMID 1374290, 1376928, 1599430, 1705565, 1708307, 2011584 and 47 more]; PRKCB [PMID 1374290, 1376928, 1599430, 1705565, 1708307, 2011584 and 38 more]; PRKCD [PMID 1374290, 1376928, 1599430, 1705565, 1708307, 2011584 and 47 more]; PRKCE [PMID 1374290, 1376928, 1599430, 1705565, 1708307, 2011584 and 38 more]; PRKCG [PMID 1374290, 1376928, 1599430, 1705565, 1708307, 2011584 and 28 more]; PRKCH [PMID 1374290, 1376928, 1599430, 1705565, 1708307, 2011584 and 25 more]; PRKCQ [PMID 1374290, 1376928, 1599430, 1705565, 1708307, 2011584 and 40 more]; PRRT2 [PMID 1708307, 8125934, 8316840, 8903320, 9115251, 9398617 and 15 more]; RASGRP1 [PMID 1374290, 1376928, 1599430, 1705565, 1708307, 2011584 and 41 more]; RASGRP2 [PMID 1374290, 1376928, 1599430, 1705565, 1708307, 2011584 and 35 more]; RRAS [PMID 1708307, 8125934, 8316840, 8903320, 9115251, 9228027 and 22 more]; TRPC3 [PMID 1374290, 1376928, 1599430, 1705565, 1708307, 2011584 and 36 more].
YES1 changes the state of ARFGAP1 [PMID 1708307, 8125934, 8316840, 8903320, 9115251, 9388229 and 14 more]; CALM1, CALM2, CALM3 [PMID 1708307, 8125934, 8316840, 8903320, 9115251, 9398617 and 16 more]; CHN2 [PMID 1708307, 8125934, 8316840, 8903320, 9115251, 9398617 and 14 more]; HRAS [PMID 1379346, 1708307, 7637786, 7684828, 7828890, 8125934 and 44 more]; KRAS [PMID 1708307, 8125934, 8316840, 8903320, 9115251, 9398617 and 18 more]; NFATC2 [PMID 1708307, 8125934, 8316840, 8903320, 9115251, 9398617 and 14 more]; NRAS [PMID 1379346, 1708307, 8125934, 8316840, 8903320, 9115251 and 24 more]; PRKCA [PMID 1334462, 1708307, 2196173, 8125934, 8316840, 8319594 and 26 more]; PRKCB [PMID 1334462, 1708307, 2196173, 8125934, 8316840, 8319594 and 20 more]; PRKCD [PMID 1334462, 1708307, 2196173, 7499357, 7935392, 8125934 and 35 more]; PRKCE [PMID 1334462, 1708307, 2196173, 7737351, 8125934, 8316840 and 25 more]; PRKCG [PMID 1708307, 8125934, 8316840, 8319594, 8903320, 9115251 and 16 more]; PRKCH [PMID 1708307, 8125934, 8316840, 8319594, 8903320, 9115251 and 14 more]; PRKCQ [PMID 1334462, 1708307, 2196173, 3919143, 8125934, 8316840 and 27 more]; PRRT2 [PMID 1708307, 8125934, 8316840, 8903320, 9115251, 9398617 and 15 more]; RASGRP1 [PMID 1334462, 1708307, 2196173, 8125934, 8316840, 8903320 and 21 more]; RASGRP2 [PMID 1334462, 1708307, 2196173, 8125934, 8316840, 8903320 and 21 more]; RRAS [PMID 1708307, 7997267, 8125934, 8316840, 8903320, 9032297 and 26 more]; TRPC3 [PMID 1334462, 1708307, 2196173, 8125934, 8316840, 8903320 and 19 more].
ZAP70 changes the state of ARFGAP1 [PMID 1708307, 8125934, 8316840, 8903320, 9115251, 9388229 and 14 more]; CALM1, CALM2, CALM3 [PMID 1708307, 1883394, 8125934, 8316840, 8903320, 9115251 and 31 more]; CAMK2A [PMID 1883394, 8125934, 9846481, 10677043, 10777564, 11287959 and 16 more]; CHN2 [PMID 1708307, 8125934, 8316840, 8903320, 9115251, 9398617 and 14 more]; CSNK1A1, NFATC3 [PMID 1883394, 8125934, 9630228, 9846481, 10677043, 11287959 and 11 more]; FKBP1A [PMID 1715244, 1883394, 8125934, 9846481, 10677043, 11287959 and 11 more]; HRAS [PMID 1379346, 1708307, 7637786, 7684828, 7828890, 8125934 and 44 more]; KRAS [PMID 1708307, 8125934, 8316840, 8903320, 9115251, 9398617 and 16 more]; MAPK1, MAPK3 [PMID 1330321, 1883394, 7898932, 7992057, 8125934, 8223433 and 84 more]; NFATC2 [PMID 1708307, 1883394, 8125934, 8316840, 8903320, 9115251 and 32 more]; NOS3 [PMID 1883394, 8125934, 9846481, 10677043, 11287959, 11972023 and 11 more]; NRAS [PMID 1379346, 1708307, 8125934, 8316840, 8903320, 9115251 and 24 more]; PPP3CB [PMID 1883394, 8125934, 9846481, 10677043, 11287959, 11972023 and 11 more]; PRKCA [PMID 1708307, 1883394, 8125934, 8316840, 8319594, 8486706 and 37 more]; PRKCB [PMID 1708307, 1883394, 8125934, 8316840, 8319594, 8903320 and 33 more]; PRKCD [PMID 1708307, 1883394, 7935392, 8125934, 8316840, 8319594 and 37 more]; PRKCE [PMID 1708307, 7737351, 8125934, 8316840, 8319594, 8486706 and 20 more]; PRKCG [PMID 1708307, 1883394, 8125934, 8316840, 8319594, 8903320 and 31 more]; PRKCH [PMID 1708307, 8125934, 8316840, 8319594, 8903320, 9115251 and 14 more]; PRKCQ [PMID 1708307, 3919143, 8125934, 8316840, 8319594, 8903320 and 20 more]; PRRT2 [PMID 1708307, 1883394, 8125934, 8316840, 8903320, 9115251 and 30 more]; PTK2B [PMID 1883394, 8125934, 9846481, 10677043, 11287959, 11972023 and 12 more]; PTK2 [PMID 1883394, 8125934, 9846481, 10583594, 10677043, 11287959 and 11 more]; RASGRP1 [PMID 1708307, 8125934, 8316840, 8903320, 9115251, 9398617 and 15 more]; RASGRP2 [PMID 1708307, 1883394, 8125934, 8316840, 8903320, 9115251 and 30 more]; RRAS [PMID 1708307, 8125934, 8316840, 8903320, 9115251, 9228027 and 22 more]; SPHK1 [PMID 1883394, 8125934, 9846481, 10463951, 10677043, 11287959 and 11 more]; TRPC3 [PMID 1708307, 8125934, 8316840, 8903320, 9115251, 9398617 and 14 more].
Each of GNAI1, GNAI2, GNAI3, GNAO1, GNAZ, PRRT2 controls phosphorylation of MAPK1, MAPK3 [PMID 1330321, 7898932, 7992057, 8223433, 8226933, 8248196 and 68 more].
HRAS controls phosphorylation of RAF1 [PMID 1386920, 1639773, 1708096, 1990291, 1996324, 7760835 and 23 more].
Each of KRAS, NRAS controls phosphorylation of RAF1 [PMID 1386920, 1639773, 1708096, 1990291, 1996324, 7760835 and 20 more].
MAP2K1 controls phosphorylation of MAPK1 [PMID 1330321, 1381507, 7559390, 7651428, 7898932, 7992057 and 938 more]; MAPK3 [PMID 1330321, 1381507, 1835084, 7535768, 7559390, 7651428 and 1060 more].
MAP2K2 controls phosphorylation of MAPK1 [PMID 1330321, 1381507, 7559390, 7651428, 7898932, 7992057 and 110 more]; MAPK3 [PMID 1330321, 1381507, 1835084, 7535768, 7559390, 7651428 and 1059 more].
Each of MAPK1, MAPK3 controls phosphorylation of CREB1 [PMID 11335727, 11532940, 15263086, 15466214, 18063805].
PRKCA controls phosphorylation of MAPK1, MAPK3 [PMID 1330321, 7898932, 7992057, 8223433, 8226933, 8248196 and 68 more]; RAF1 [PMID 1386920, 7935389, 8321321, 8349614, 8637718, 10341237 and 25 more].
PRKCB controls phosphorylation of MAPK1, MAPK3 [PMID 1330321, 7898932, 7992057, 8223433, 8226933, 8248196 and 68 more]; RAF1 [PMID 1386920, 8321321, 10341237, 10707049, 11032808, 12917261].
RAF1 controls phosphorylation of MAP2K1 [PMID 1330321, 7706312, 7731720, 7731726, 7760835, 7898932 and 163 more]; MAP2K2 [PMID 7706312, 7731720, 7760835, 7898932, 8223433, 8607979 and 39 more]; MAPK1, MAPK3 [PMID 1330321, 7898932, 7992057, 8223433, 8226933, 8248196 and 70 more].
SRC controls phosphorylation of PTK2 [PMID 7529876, 7597091, 8051157, 8824286, 9748249, 10446041 and 336 more].
JAK2 controls transport of PIK3CA, PIK3R1 [PMID 7508938, 8223433, 9600074, 9632797, 10362354, 10585289 and 6 more].
CREB1 controls expression of FOS [PMID 15466214].
Each of BLK, CBL, FGR, FYN, GRAP2, HCK, ITK, KIRREL1, LAT, LCK, LCP2, NPHS1, NPHS2, PDGFB, PDGFRB, SRC, VAV1, YES1, ZAP70 controls production of 1D-myo-inositol 1,4,5-trisphosphate [PMID 1708307, 8125934, 8316840, 8903320, 9115251, 9398617 and 13 more].
Each of BLNK, BTK, LYN, SYK controls production of 1D-myo-inositol 1,4,5-trisphosphate [PMID 1319997, 1708307, 2558572, 3144974, 8125934, 8316840 and 20 more].
Each of PLCB1, PLCB2, PLCB3 controls production of 1D-myo-inositol 1,4,5-trisphosphate [PMID 1319997, 1328213, 1708307, 2558572, 3144974, 7683662 and 35 more].
PLCG1 controls production of 1D-myo-inositol 1,4,5-trisphosphate [PMID 1319997, 1708307, 2558572, 3144974, 7486687, 8050374 and 34 more].
PLCG2 controls production of 1D-myo-inositol 1,4,5-trisphosphate [PMID 1319997, 1708307, 2558572, 3144974, 8125934, 8316840 and 28 more].
Each of CD247, CD3D, CD3E, CD3G, CD4, CNGA1, CNGA3, CNGB1, CNGB3, FLNA, GNAI1, GNAI2, GNAI3, GNAO1, GNAZ, HLA-DRA, HLA-DRB1, IFNG, IFNGR1, JAK1, JAK2, LCK, ORAI1, PRKCQ, SH3BP2, TRAC, TRBC1, TRPC3, TRPC6, TRPV6, ZAP70 controls transport of the chemical Ca ++ [PMID 1883394, 8125934, 9846481, 10677043, 11287959, 11972023 and 10 more].
Found in complexes with one another: GNAI1, GNB1, GNG2 [PMID 7972043, 9238069, 10518015, 15782186, 16099817, 16221676 and 2 more].
Found in complexes with one another: GNAI2, GNB1, GNG2 [PMID 16172123].
Found in complexes with one another: GNAI3, GNB1, GNG2.
Found in complexes with one another: GNAO1, GNB1, GNG2.
Found in complexes with one another: GNAZ, GNB1, GNG2.
Found in complexes with one another: AR, PELP1, PIK3CA, PIK3R1, SRC [PMID 10372961, 10508235, 11114738, 13678960, 14681455, 15020686 and 8 more].